Organism: Rattus norvegicus
Source: CORUM 5.0

Subunits:
- Pard3
- Prkci
- Tiam1

Complex: PAR-3-aPKC-Tiam1 complex